igsf11 (ZFIN:ZDB-GENE-080303-21)
GO-CAM causal activity model. Organism: Danio rerio.

Annotated activities:
- igsf11 acts causally upstream of or within late stripe melanocyte differentiation [PMID 22916035]
- igsf11 acts causally upstream of or within melanocyte migration [PMID 22916035]